Data on one enzyme class from the literature (BRENDA) (part 6 of 11)
Reaction: 2 L-ascorbate +

Function (continued):
- physiological function (ascorbate peroxidase (APX) is the key enzyme in hydrogen peroxide degradation, and may have a critical function in plant-aphid interactions. The enzyme has an essential function in the scavenging of H2O2 produced in normal metabolic conditions or under environmental stress due to drought); Rhus chinensis [Ma 2019]
- physiological function (ascorbate peroxidase 1 regulates ascorbic acid metabolism in fresh-cut leaves of tea plant during postharvest storage under light/dark conditions. CsAPX1 is involved in regulating AsA metabolism through effecting on the changes of AsA accumulation and APX activity in the leaves); Camellia sinensis [Li 2020]
- physiological function (chloroplast development is a complex process that is critical to the growth and development of plants, overview. Chloroplast thylakoid ascorbate peroxidase PtotAPX plays a key role in chloroplast development from proplastids upon exposure to light in Populus tomentosa and in thylakoid development by decreasing hydrogen peroxide); Populus tomentosa [Li 2021]
- physiological function (constitutive overexpression of APx in an amphotericin B-resistant strain prevents cells from the deleterious effect of oxidative stress, i.e., mitochondrial dysfunction and cellular death induced by amphotericin B); Leishmania donovani [Kumar 2014]
- physiological function (cytosolic ascorbate peroxidases (APXs) are hydrogen peroxide (H2O2) scavenging enzymes in plants. H2O2 is a signaling molecule involved in regulating photosynthesis in plants. Cytosolic ascorbate peroxidase members provide an important guarantee to maintain photosynthetic rate); Gossypium hirsutum [Guo 2020]
- physiological function (enzyme APX6 is a modulator of ROS/redox homeostasis and signaling in aging leaves that plays an important role in developmental- and stress-induced senescence programs. Senescence marks the last step in the development of annual plants, culminating in the death of tissues, and finally, the entire organism); Arabidopsis thaliana [Chen 2021]
- physiological function (exogenous calcium enhances rice tolerance to acid rain stress by regulating isozymes composition and transcriptional expression of ascorbate peroxidase and glutathione reductase); Oryza sativa Japonica Group [Ma 2021]
- physiological function (heterologous overexpression of Apx6 increases the survival rate and reduces leaf water loss rate in Arabidopsis thaliana under drought treatment. Compared to the wild type plants, high salinity treatment reduces the concentrations of malondialdehyde, H2O2 and proline but elevates the activities of Apx, glutathione peroxidase, catalase and superoxide dismutases in the Apx6-overexpressing plants. Germination rate, cotyledon greening, and root length are improved in the transgenic under salt and water deficit conditions); Eutrema salsugineum [Li 2016]
- physiological function (hydrogen peroxide (H2O2) is one important component of ROS and able to modulate plant growth and development at low level and damage plant cells at high concentrations. Ascorbate peroxidase (APX) shows high affinity towards H2O2 and plays vital roles in H2O2-scavenging); Chlamydomonas reinhardtii, Populus trichocarpa, Arabidopsis thaliana, Oryza sativa Japonica Group, Physcomitrium patens [Wu 2019]
- physiological function (isoform Apx1-overexpressing Arabidopsis thaliana lines show increased germination rate and root length compared with wild-type under 200 mM NaCl stress treatment. Transgeneic lines display higher chlorophyll content, relative water content, total Apx activity, proline content, and lower H2O2 accumulation); Panax ginseng [Sukweenadhi 2017]
- physiological function (isozyme CrAPX4 induction together with its association with the modulation of MDAR and DHAR expression for AsA regeneration is critical for Chlamydomonas to cope with photooxidative stress. APX is a central enzyme for ROS scavenging in plants can be induced under abiotic and biotic stresses); Chlamydomonas reinhardtii [Kuo 2020]
- physiological function (knockout mutant plants lacking Apx1 show high sensitivity to wounding and methyl jasmonate treatment. In the leaves of wild-type plants, H2O2 accumulates only in the vicinity of the wound, while in the leaves of the knockout mutant plants it accumulates extensively from damaged to undamaged regions. During methyl jasmonate treatment, the levels of H2O2 are much higher in the leaves of Apx1 knockout plants. Oxidative damage in the chloroplasts and nucleus is also enhanced in the leaves of apx1 knockout plants); Arabidopsis thaliana [Maruta 2012]
- physiological function (loss of Apx2 function affects the growth and development of rice seedlings, resulting in semi-dwarf seedlings, yellow-green leaves, leaf lesion mimic and seed sterility. Apx2 mutants have lower Apx activity and are sensitive to abiotic stresses. Overexpression of Apx2 increases activity and enhances stress tolerance. H2O2 and malondialdehyde levels are high in Apx2 mutants but low in overexpressing transgenic lines relative to wild-type plants after stress treatments); Oryza sativa Japonica Group [Zhang 2013]
- physiological function (overexpressing strains are significantly more infective to macrophages and cardiomyocytes, as well as in the mouse model of Chagas disease than wild-type); Trypanosoma cruzi [Hugo 2017]
- physiological function (recombinant overexpression of celery enzyme AgAPX1 in Arabidopsis thaliana positively regulates drought tolerance by regulating the stomata aperture, physiological changes in Arabidopsis leaves exposed to drought stress, phenotype, overview. The AgAPX1 gene seems to be involved in the response of celery to drought stress. The response of the AgAPX1 gene to adversity may be attributed to the conservation of APX sequences among different species); Apium graveolens [Liu 2019]
- physiological function (role of Musa paradisiaca ascorbate peroxidase in the transformation of methyl phenyl sulfide to its sulfoxide); Musa x paradisiaca [Yadav 2019]
- physiological function (the ascorbate peroxidase (APX) derived from Cyanidioschyzon merolae, a primitive red alga living in high temperature and acidic environments (42°C, pH 2.5), has greater anti-oxidative capacity than similar peroxidases occurring in other plants. Cyanidioschyzon merolae-derived APX (cAPX) expressed in mammalian cells increases cellular antioxidative capacity. Heat and H2O2 stimulation results in ROS production. cAPX-expressing cells are more tolerant to oxidative stress induced by heat, H2O2, and acid stimulations than control cells lacking cAPX); Cyanidioschyzon merolae [Hitomi 2020]
- physiological function (the ascorbate-glutathione cycle is a pivotal antioxidant system involved in the regulation of H2O2 levels. Ascorbate peroxidase, being an important enzymatic antioxidant of this cycle, catalyzes the reduction of H2O2 to water using ascorbate as a specific electron donor. Cytosolic APX1 from Arabidopsis thaliana (AtAPX1) is crucial for tuning the regulation of H2O2, playing a key role in providing acclimation to a combination of heat and drought stress. Enzyme AtAPX1 plays a dual role behaving both as a regular peroxidase and a chaperone molecule, as the latter with the ability to inhibit the thermal aggregation of malate dehydrogenase (MDH), a heat-sensitive substrate. The dual activity of AtAPX1 is strongly related to its structural status. Abiotic stresses, such as heat and salt, regulate this dual function and structural status of AtAPX1 through the association and dissociation of APX proteins, respectively. The main dimeric form of the AtAPX1 protein shows the highest peroxidase activity, whereas the HMW form exhibits the highest chaperone activity. S-nitrosylation and S-sulfhydration positively regulate the peroxidase activity, whereas tyrosine nitration has a negative impact. No effects are observed on the chaperone function and the oligomeric status of AtAPX1); Arabidopsis thaliana [Kaur 2021]
- physiological function (transgenic tobacco plants overexpressing Apx show no significant difference in morphology under normal conditions. The transgenic plants are more resistant to drought, salt and oxidative stress conditions and show decreased H2O2 levels, increased ascorbate consumption, an increase in the NADP to NADPH ratio, and higher Apx activity); Populus tomentosa [Cao 2017]
- physiological function (under 150-mM NaCl stress, compared with wild-type, the overexpression of Apx in Arabidopsis increases the germination rate, the number of leaves and the rosette area. The transgenic plants have longer roots, higher total chlorophyll content, higher total Apx activity, and lower H2O2 content); Jatropha curcas [Chen 2015a]
- physiological function ascorbate peroxidase (APS) is an important antoxidant enzyme responsible for the conversion of H2O2 to H2O and O2. Role of APX in the tolerance of the boreal cushion moss Dicranum scoparium to abiotic stress Dicranum scoparium; Dicranum scoparium [Onele 2021]
- physiological function stromal and thylakoid membrane-bound ascorbate peroxidases (sAPX and tAPX, respectively) are major H2O2-scavenging enzymes in chloroplasts. PGR5-dependent mechanisms compensate for chloroplast APXs, and vice versa under high-light stress; Arabidopsis thaliana [Kameoka 2021]

Expression:
- CrAPX4 is downregulated using amiRNA technology to examine the role of APX for high-light (HL) acclimation. The CrAPX4 knockdown amiRNA lines show low APX activity and CrAPX4 transcript level without a change in CrAPX1 and CrAPX2 transcript levels, and monodehydroascorbate reductase (MDAR), dehydroascorbate reductase (DHAR), and glutathione reductase (GR) activities and transcript levels. Upon exposure to high-light (HL), CrAPX4 knockdown amiRNA lines show a modification in the expression of genes encoding the enzymes in the ascorbate-glutathione cycle, including an increase in transcript level of CrVTC2, a key enzyme for ascorbate (AsA) biosynthesis but a decrease in MDAR and DHAR transcription and activity after 1 h, followed by increases in reactive oxygen species production and lipid peroxidation after 6 h, and exhibit cell death after 9 h. Besides, AsA content and AsA/DHA (dehydroascorbate) ratio decrease in CrAPX4 knockdown amiRNA lines after prolonged HL treatment; Chlamydomonas reinhardtii [Kuo 2020]
- drought, Pi-free, Cd, and Xanthomonas oryzae pv. oryzicola B8-12 treatments are able to significantly alter the expression profiles of rice APX isozymes, overview; Oryza sativa Japonica Group [Wu 2019]
- drought, Pi-free, Cd, and Xanthomonas oryzae pv. oryzicola B8-12 treatments are able to significantly alter the expression profiles of rice APX isozymes, overview. Isozyme OsAPX3 is not affected by drought stress and by Cd stress; Oryza sativa Japonica Group [Wu 2019]
- drought, Pi-free, Cd, and Xanthomonas oryzae pv. oryzicola B8-12 treatments are able to significantly alter the expression profiles of rice APX isozymes, overview. Isozyme OsAPX5 is unaffected by drought and Cd stresses; Oryza sativa Japonica Group [Wu 2019]
- gene expression shows the highest number of transcripts at 14°C and its decrease with elevated temperature; Leptomonas seymouri, Crithidia thermophila [Skodova-Sverakova 2020]
- identification of potential small RNAs involved in regulating APX6 level, overview; Arabidopsis thaliana [Chen 2021]
- down-regulated (0.01 mM diphenylene iodonium chloride treatment leads to an obvious decrease in the activity of ascorbate peroxidase in Clostera anachoreta larvae-wounded leaves); Populus simonii x Populus pyramidalis [Hu 2009]
- down-regulated (APX is easily inactivated by excess amounts of H2O2, chloroplastic APX looses its activity within 1 min in the absence of ascorbate when 20 mol equivalent of H2O2 is added); Embryophyta [Kitajima 2008c]
- down-regulated (RcAPX expression is significantly suppressed by galls, Galla chinensis, resulting from the galling aphid Schlechtendalia chinensis parasitizing the vein or compound leaves of Rhus chinensis); Rhus chinensis [Ma 2019]
- down-regulated (expression of gene decreases in response to NaCl stress); Solanum lycopersicum [Najami 2008]
- down-regulated (isozyme OsAPX1 is downregulated by Cd stress); Oryza sativa Japonica Group [Wu 2019]
- down-regulated (isozyme OsAPX2 is downregulated by drought and Cd stress); Oryza sativa Japonica Group [Wu 2019]
- down-regulated (isozyme OsAPX4 is downregulated by drought and Cd stress); Oryza sativa Japonica Group [Wu 2019]
- down-regulated (isozyme OsAPX6 is downregulated by Cd stress); Oryza sativa Japonica Group [Wu 2019]
- down-regulated (isozyme OsAPX7 is downregulated by Cd stress); Oryza sativa Japonica Group [Wu 2019]
- down-regulated (isozyme OsAPX8 is downregulated by drought and Cd stress); Oryza sativa Japonica Group [Wu 2019]
- down-regulated (simulated acid rain (SAR)stress (pH 3.5) downregulates the expression of APX2 in rice leaves and the expression of APX3 in rice roots); Oryza sativa Japonica Group [Ma 2021]
- down-regulated (the application of either LaCl3 or EGTA reverses the effect of abscisic acid on chilling-treated plants, i.e. it leads to the decrease in ascorbate peroxidase activity); Stylosanthes guianensis [Zhou 2009]
- down-regulated (the gene expression profile of CsAPX1 encoding ascorbate peroxidase (APX) is regulated by light/dark conditions. AsA accumulation and APX activity are suppressed by light/dark conditions); Camellia sinensis [Li 2020]
- enzyme expression is unaffected by heat stress at 50°C, but is downregulated by freezing at -20°C (down-regulated); Dicranum scoparium [Onele 2021]
- gene DsAPX is iduced by desiccation/rehydration (up-regulated); Dicranum scoparium [Onele 2021]
- up-regulated (APX activity in the 35S-PpAPX transgenic lines increases by 50% compared to the activity in the control lines, activity is 80% higher in the leaves in response to drought or salt stresses, the PpAPX transcript level is very low under normal growing conditions in rd29Ap-PpAPX plants, but clearly increased under drought stress); Populus tomentosa [Li 2009]
- up-regulated (APX6 is a bona fide senescence-associated gene. High osmotic conditions, dark stress, and abscisic acid (ABA) activate APX6 expression in an age-dependent manner. APX6 expression is specifically induced in aging leaves and in response to senescence-promoting stimuli such as abscisic acid (ABA), extended darkness, and osmotic stress. apx6 mutants showed early developmental senescence and increased sensitivity to dark stress. Mutants of squamosa promoter binding protein-like7 (SPL7), the master regulator of copper homeostasis and miR398 expression, have a higher APX6 level compared to the wild-type, which further increases under copper deficiency. miR398 is a potential post-transcriptional regulator of APX6); Arabidopsis thaliana [Chen 2021]
- up-regulated (HvAPX1-overexpressing transgenic plants have higher APX activity in leaves under zinc stress); Hordeum vulgare [Xu 2008]
- up-regulated (abscisic acid induces ascorbate peroxidase activity); Stylosanthes guianensis [Zhou 2009]
- up-regulated (activity of ascorbate peroxidase is enhanced in Clostera anachoreta larvae-wounded leaves (immediate and sharp increase at 0.5 h, followed by a sudden decrease at 2 h, and then a slight increase at 6 h after damage)); Populus simonii x Populus pyramidalis [Hu 2009]
- up-regulated (cytosolic ascorbate peroxidase 1 protein and mRNA accumulates during drought and heat stress); Arabidopsis thaliana [Koussevitzky 2008]
- up-regulated (enzyme expression markedly increases in leaves of plants subjected to conditions of long-term treatment with salinity, whereas Apx transcript levels remain unaffected in detached leaves during short-term salt treatment); Beta vulgaris [Dunajska-Ordak 2013]
- up-regulated (exogenous calcium enhances rice tolerance to acid rain stress by regulating isozymes composition and transcriptional expression of ascorbate peroxidase); Oryza sativa Japonica Group [Ma 2021]
- up-regulated (exogenous calcium enhances rice tolerance to acid rain stress by regulating isozymes composition and transcriptional expression of ascorbate peroxidase. Simulated acid rain (SAR)stress (pH 3.5) upregulates the expression of APX1 and APX4 in rice leaves and the expression of APX1, APX2, and APX4 in rice roots); Oryza sativa Japonica Group [Ma 2021]
- up-regulated (expression increases under drought stress, with maximum levels attained 5-days after imposition of stress); Eleusine coracana [Bhatt 2013]
- up-regulated (expression is induced by drought, salt, and cold stresses); Oryza sativa Japonica Group [Zhang 2013]
- up-regulated (expression is induced by high salinity treatment); Eutrema salsugineum [Li 2016]
- up-regulated (expression is significantly increased under NaCl stress); Jatropha curcas [Chen 2015a]
- up-regulated (expression of LmAPX is increased when cells are treated with exogenous H2O2); Leishmania major [Dolai 2009, Dolai 2008]
- up-regulated (expression of PgAPX1 significantly increases under heat-stress conditions, transcript analysis suggests that the heat-shock element, HSE, motifs may be responsible for stress-specific expression of PgAPX1 by interacting with PgHSF); Cenchrus americanus [Reddy 2009]
- up-regulated (in presence of 200 mM NaCl, expression is not significant until 24 h posttreatment); Panax ginseng [Sukweenadhi 2017]
- up-regulated (in presence of 200 mM NaCl, expression level is upregulated quickly at 12 h and gains its maximum level at 24 h posttreatment); Panax ginseng [Sukweenadhi 2017]
- up-regulated (isozyme OsAPX1 is induced by drought stress); Oryza sativa Japonica Group [Wu 2019]
- up-regulated (isozyme OsAPX6 is slightly induced by drought stress); Oryza sativa Japonica Group [Wu 2019]
- up-regulated (isozyme OsAPX7 is induced by drought stress); Oryza sativa Japonica Group [Wu 2019]
- up-regulated (no ascorbate peroxidase activity is present in mature seeds but activity is detected after 24 h post imbibition and increases 14fold up to 144 h post imbibition); Hordeum vulgare [Bonsager 2010]
- up-regulated (salt stress, Na+ induces expression of OsAPx8, , NaCl-enhanced expression of OsAPx8 in rice roots is mediated through an accumulation of the plant hormone ABA); Oryza sativa [Hong 2008]
- up-regulated (salt-induced up-regulation of ascorbate peroxidase); Solanum pennellii [Najami 2008]
- up-regulated (there is an increase in APX (from strain IR-1) under 28°C/0.1 mM m-2 s-1 light an temperature conditions); Dunaliella salina [Haghjou 2009]
- up-regulated (transcript level and the total APX activity are highly induced in response to in vitro applied H2O2 or ethylene, up-regulated during fiber cell elongating); Gossypium hirsutum [Qin 2008]

Localisation:
- APX is comprised of different isoenzymes, which are encoded by a multi-gene family and found in many compartments of cell; Oryza sativa Japonica Group [Wu 2019]
- APX is comprised of different isozymes, which are encoded by a multi-gene family and found in many compartments of cell; Oryza sativa Japonica Group [Wu 2019]
- not in mitochondria, chloroplasts, microsomes; Euglena gracilis [Shigeoka 1980a]
- not localized in plastids; Euglena gracilis [Ishikawa 2010]
- subcellular localization analysis; Leptomonas seymouri, Euglena gracilis, Blastochritidia sp. P57, Crithidia thermophila, Novymonas esmeraldas, Rhynchopus humris [Skodova-Sverakova 2020]
- the doublet in cytosolic enzyme activity observed in the native-PAGE of soybean leaf and root nodule extracts could represent either the products of two cytosolic soybean enzyme genes or a single gene product with some post-translational modification, the cultivar Roanoke has a single isozyme; Glycine max [Caldwell 1998]
- transcriptome analysis during light-induced chloroplast development, detailed overview; Populus tomentosa [Li 2021]
- chloroplast; Spinacia oleracea, Arabidopsis sp., Chlamydomonas sp. W80, Embryophyta, Arabidopsis thaliana, Cyanidioschyzon merolae, Populus tomentosa, Euglena gracilis, Chlamydomonas reinhardtii, Populus trichocarpa, Oryza sativa Japonica Group, Physcomitrium patens [Nakano 1987, Ishikawa 2008, Kitajima 2008c, Hirooka 2009, Li 2021, Skodova-Sverakova 2020, Kameoka 2021, Wu 2019, Kuo 2020]
- chloroplast (APX6, APX7); Solanum pennellii [Najami 2008]
- chloroplast (approximately 46% of the APX activity is associated with intact chloroplasts); Pallavicinia lyellii [Sajitha Rajan 2010]
- chloroplast (significant increase of stromal activity and decrease of thylakoidal activity in response to 0.07-0.11 mM NaCl with concommittant increase in H2O2 content of chloroplasts and reduction of ascorbate level); Pisum sativum [Gomez 2004]
- chloroplast (stroma); Nicotiana tabacum, Arabidopsis thaliana [Kitajima 2008a, Kitajima 2008b, Wu 2019]
- chloroplast (stromal); Solanum lycopersicum [Najami 2008]
- chloroplast (stromal ascorbate peroxidase is particularly important for photoprotection during the early greening process. In mature leaves, thylakoid-bound enzyme and stromal enzyme are functionally redundant, and crucial upon sudden onset of oxidative stress. The chloroplast ascorbate peroxidases contribute to chloroplast retrograde signalling pathways upon slight fluctuations in the accumulation of H2O2 in chloroplasts); Arabidopsis thaliana [Kangasjaervi 2008]
- chloroplast (stromal enzyme is particularly important for photoprotection during the early greening process. In mature leaves, thylakoid-bound enzyme and stromal enzyme are functionally redundant, and crucial upon sudden onset of oxidative stress. The chloroplast ascorbate peroxidases contribute to chloroplast retrograde signalling pathways upon slight fluctuations in the accumulation of H2O2 in chloroplasts); Arabidopsis thaliana [Kangasjaervi 2008]
- chloroplast (thylakoid-bound); Camellia sinensis, Arabidopsis thaliana [Kvaratskhelia 1997, Wu 2019]
- chloroplast (thylakoidal); Solanum lycopersicum [Najami 2008]
- chloroplast (two APX isoforms, one thylakoid-bound and one stromal. APXs in the chloroplast is a highly sensitive site of antioxidant systems under Cd stress, and the inactivation of APX could be mainly responsible for oxidative modification to Rubisco and subsequent decrease in its activity); Solanum lycopersicum [Liu 2008]
- chloroplast stroma; Brassica rapa, Camellia sinensis, Chlamydomonas sp., Nicotiana tabacum, Gossypium hirsutum, Arabidopsis thaliana [Ishikawa 1996, Kvaratskhelia 1997, Takeda 2000, Wada 2003, Qin 2008, Kameoka 2021]
- cytoplasm; Zea mays [Koshiba 1993]

Enzyme: EC 1.11.1.11: L-ascorbate peroxidase.

References:
[Shigeoka 1980a] Shigeoka, S.; Nakano, Y.; Kitaoka, S. Metabolism of hydrogen peroxide in Euglena gracilis Z by L-ascorbic acid peroxidase (1980), Biochem. J., 186, 377-380.
[Nakano 1987] Nakano, Y.; Asada, K. Purification of ascorbate peroxidase in spinach chloroplasts; its inactivation in ascorbate-depleted medium and reactivation by monodehydroascorbate radical (1987), Plant Cell Physiol., 28, 131-140.
[Koshiba 1993] Koshiba, T. Cytosolic ascorbate peroxidase in seedlings and leaves of maize (Zea mays) (1993), Plant Cell Physiol., 34, 713-721.
[Ishikawa 1996] Ishikawa, T.; Takeda, T.; Shigeoka, S. Purification and characterization of cytosolic ascorbate peroxidase from komatsuna (Brassica rapa) (1996), Plant Sci., 120, 11-18.
[Caldwell 1998] Caldwell, C.R.; Turano, F.J.; McMahon, M.B. Identification of two cytosolic ascorbate peroxidase cDNAs from soybean leaves and characterization of their products by functional expression in E. coli (1998), Planta, 204, 120-126.
[Kvaratskhelia 1997] Kvaratskhelia, M.; George, S.J.; Thorneley, R.N. Salicylic acid is a reducing substrate and not an effective inhibitor of ascorbate peroxidase (1997), J. Biol. Chem., 272, 20998-21001.
[Takeda 2000] Takeda, T.; Yoshimura, K.; Yoshii, M.; Kanahoshi, H.; Miyasaka, H.; Shigeoka, S. Molecular characterization and physiological role of ascorbate peroxidase from halotolerant Chlamydomonas sp. W80 strain (2000), Arch. Biochem. Biophys., 376, 82-90.
[Wada 2003] Wada, K.; Tada, T.; Nakamura, Y.; Ishikawa, T.; Yabuta, Y.; Yoshimura, K.; Shigeoka, S.; Nishimura, K. Crystal structure of chloroplastic ascorbate peroxidase from tobacco plants and structural insights into its instability (2003), J. Biochem., 134, 239-244.
[Gomez 2004] Gomez, J.M.; Jimenez, A.; Olmos, E.; Sevilla, F. Location and effects of long-term NaCl stress on superoxide dismutase and ascorbate peroxidase isoenzymes of pea (Pisum sativum cv. Puget) chloroplasts (2004), J. Exp. Bot., 55, 119-130.
[Kitajima 2008a] Kitajima, S.; Kitamura, M.; Koja, N. Triple mutation of Cys26, Trp35, and Cys126 in stromal ascorbate peroxidase confers H2O2 tolerance comparable to that of the cytosolic isoform (2008), Biochem. Biophys. Res. Commun., 372, 918-923.
[Kangasjaervi 2008] Kangasjaervi, S.; Lepistoe, A.; Haennikaeinen, K.; Piippo, M.; Luomala, E.M.; Aro, E.M.; Rintamaeki, E. Diverse roles for chloroplast stromal and thylakoid-bound ascorbate peroxidases in plant stress responses (2008), Biochem. J., 412, 275-285.
[Ishikawa 2008] Ishikawa, T.; Shigeoka, S. Recent advances in ascorbate biosynthesis and the physiological significance of ascorbate peroxidase in photosynthesizing organisms (2008), Biosci. Biotechnol. Biochem., 72, 1143-1154.
[Kitajima 2008b] Kitajima, S.; Kurioka, M.; Yoshimoto, T.; Shindo, M.; Kanaori, K.; Tajima, K.; Oda, K. A cysteine residue near the propionate side chain of heme is the radical site in ascorbate peroxidase (2008), FEBS J., 275, 470-480.
[Liu 2008] Liu, K.; Shen, L.; Wang, J.; Sheng, J. Rapid inactivation of chloroplastic ascorbate peroxidase is responsible for oxidative modification to Rubisco in tomato (Lycopersicon esculentum) under cadmium stress (2008), J. Integr. Plant Biol., 50, 415-426.
[Zhou 2009] Zhou, B.; Guo, Z. Calcium is involved in the abscisic acid-induced ascorbate peroxidase, superoxide dismutase and chilling resistance in Stylosanthes guianensis (2009), Biol. Plant., 53, 63-68.
[Xu 2008] Xu, W.; Shi, W.; Liu, F.; Ueda, A.; Takabe, T. Enhanced zinc and cadmium tolerance and accumulation in transgenic Arabidopsis plants constitutively overexpressing a barley gene (HvAPX1) that encodes a peroxisomal ascorbate peroxidase (2008), Botany, 86, 567-575.
[Dolai 2009] Dolai, S.; Yadav, R.K.; Pal, S.; Adak, S. Overexpression of mitochondrial Leishmania major ascorbate peroxidase shows enhanced tolerance to oxidative stress-induced programmed cell death and protein damage (2009), Eukaryot. Cell, 8, 1721-1731.
[Dolai 2008] Dolai, S.; Yadav, R.K.; Pal, S.; Adak, S. Leishmania major ascorbate peroxidase overexpression protects cells against reactive oxygen species-mediated cardiolipin oxidation (2008), Free Radic. Biol. Med., 45, 1520-1529.
[Koussevitzky 2008] Koussevitzky, S.; Suzuki, N.; Huntington, S.; Armijo, L.; Sha, W.; Cortes, D.; Shulaev, V.; Mittler, R. Ascorbate peroxidase 1 plays a key role in the response of Arabidopsis thaliana to stress combination (2008), J. Biol. Chem., 283, 34197-34203.
[Reddy 2009] Reddy, R.A.; Kumar, B.; Reddy, P.S.; Mishra, R.N.; Mahanty, S.; Kaul, T.; Nair, S.; Sopory, S.K.; Reddy, M.K. Molecular cloning and characterization of genes encoding Pennisetum glaucum ascorbate peroxidase and heat-shock factor: interlinking oxidative and heat-stress responses (2009), J. Plant Physiol., 166, 1646-1659.
[Najami 2008] Najami, N.; Janda, T.; Barriah, W.; Kayam, G.; Tal, M.; Guy, M.; Volokita, M. Ascorbate peroxidase gene family in tomato: Its identification and characterization (2008), Mol. Genet. Genomics, 279, 171-182.
[Kitajima 2008c] Kitajima, S. Hydrogen peroxide-mediated inactivation of two chloroplastic peroxidases, ascorbate peroxidase and 2-cys peroxiredoxin (2008), Photochem. Photobiol., 84, 1404-1409.
[Li 2009] Li, Y.; Hai, R.; Du, X.; Jiang, X.; Lu, H. Over-expression of a Populus peroxisomal ascorbate peroxidase (PpAPX) gene in tobacco plants enhances stress tolerance (2009), Plant Breed., 128, 404-410.
[Hirooka 2009] Hirooka, S.; Misumi, O.; Yoshida, M.; Mori, T.; Nishida, K.; Yagisawa, F.; Yoshida, Y.; Fujiwara, T.; Kuroiwa, H.; Kuroiwa, T. Expression of the Cyanidioschyzon merolae stromal ascorbate peroxidase in Arabidopsis thaliana enhances thermotolerance (2009), Plant Cell Rep., 28, 1881-1893.
[Qin 2008] Qin, Y.M.; Hu, C.Y.; Zhu, Y.X. The ascorbate peroxidase regulated by H(2)O(2) and ethylene is involved in cotton fiber cell elongation by modulating ROS homeostasis (2008), Plant Signal. Behav., 3, 194-196.
[Hong 2008] Hong, C.Y.; Kao, C.H. NaCl-induced expression of ascorbate peroxidase 8 in roots of rice (Oryza sativa L.) seedlings is not associated with osmotic component (2008), Plant Signal. Behav., 3, 199-201.
[Hu 2009] Hu, Z.; Shen, Y.; Shen, F.; Su, X. Effects of feeding Clostera anachoreta on hydrogen peroxide accumulation and activities of peroxidase, catalase, and ascorbate peroxidase in Populus simonii × P. pyramidalis Opera 8277 leaves (2009), Acta Physiol. Plant., 2009, 1-8.
[Ishikawa 2010] Ishikawa, T.; Tajima, N.; Nishikawa, H.; Gao, Y.; Rapolu, M.; Shibata, H.; Sawa, Y.; Shigeoka, S. Euglena gracilis ascorbate peroxidase forms an intramolecular dimeric structure: its unique molecular characterization (2010), Biochem. J., 426, 125-134.
[Haghjou 2009] Haghjou, M.M.; Shariati, M.; Smirnoff, N. The effect of acute high light and low temperature stresses on the ascorbate-glutathione cycle and superoxide dismutase activity in two Dunaliella salina strains (2009), Physiol. Plant., 135, 272-280.
[Bonsager 2010] Bonsager, B.C.; Shahpiri, A.; Finnie, C.; Svensson, B. Proteomic and activity profiles of ascorbate-glutathione cycle enzymes in germinating barley embryo (2010), Phytochemistry, 71, 1650-1656.
[Sajitha Rajan 2010] Sajitha Rajan, S.; Murugan, K. Purification and kinetic characterization of the liverwort Pallavicinia lyelli (Hook.) S. Gray. cytosolic ascorbate peroxidase (2010), Plant Physiol. Biochem., 48, 758-763.
[Maruta 2012] Maruta, T.; Inoue, T.; Noshi, M.; Tamoi, M.; Yabuta, Y.; Yoshimura, K.; Ishikawa, T.; Shigeoka, S. Cytosolic ascorbate peroxidase 1 protects organelles against oxidative stress by wounding- and jasmonate-induced H2O2 in Arabidopsis plants (2012), Biochim. Biophys. Acta, 1820, 1901-1907.
[Bhatt 2013] Bhatt, D.; Saxena, S.C.; Jain, S.; Dobriyal, A.K.; Majee, M.; Arora, S. Cloning, expression and functional validation of drought inducible ascorbate peroxidase (Ec-apx1) from Eleusine coracana (2013), Mol. Biol. Rep., 40, 1155-1165.
[Dunajska-Ordak 2013] Dunajska-Ordak, K.; Skorupa-Klaput, M.; Kurnik, K.; Tretyn, A.; Tyburski, J. Cloning and expression analysis of a gene encoding for ascorbate peroxidase and responsive to salt stress in beet (Beta vulgaris) (2013), Plant Mol. Biol. Rep., 32, 162-175.
[Kumar 2014] Kumar, A.; Das, S.; Purkait, B.; Sardar, A.H.; Ghosh, A.K.; Dikhit, M.R.; Abhishek, K.; Das, P. Ascorbate peroxidase, a key molecule regulating amphotericin B resistance in clinical isolates of Leishmania donovani (2014), Antimicrob. Agents Chemother., 58, 6172-6184 .
[Chen 2015a] Chen, Y.; Cai, J.; Yang, F.; Zhou, B.; Zhou, L. Ascorbate peroxidase from Jatropha curcas enhances salt tolerance in transgenic Arabidopsis (2015), Genet. Mol. Res., 14, 4838-4889 .
[Sukweenadhi 2017] Sukweenadhi, J.; Kim, Y.; Rahimi, S.; Silva, J.; Myagmarjav, D.; Kwon, W.; Yang, D. Overexpression of a cytosolic ascorbate peroxidase from Panax ginseng enhanced salt tolerance in Arabidopsis thaliana (2017), Plant Cell Tissue Organ Cult., 129, 337-350 .
[Li 2016] Li, Z.; Zhang, J.; Li, J.; Li, H.; Zhang, G. The functional and regulatory mechanisms of the Thellungiella salsuginea ascorbate peroxidase 6 (TsAPX6) in response to salinity and water deficit stresses (2016), PLoS ONE, 11, e0154042 .
[Zhang 2013] Zhang, Z.; Zhang, Q.; Wu, J.; Zheng, X.; Zheng, S.; Sun, X.; Qiu, Q.; Lu, T. Gene knockout study reveals that cytosolic ascorbate peroxidase 2(OsAPX2) plays a critical role in growth and reproduction in rice under drought, salt and cold stresses (2013), PLoS ONE, 8, e57472 .
[Hugo 2017] Hugo, M.; Martinez, A.; Trujillo, M.; Estrada, D.; Mastrogiovanni, M.; Linares, E.; Augusto, O.; Issoglio, F.; Zeida, A.; Estrin, D.A.; Heijnen, H.F.; Piacenza, L.; Radi, R. Kinetics, subcellular localization, and contribution to parasite virulence of a Trypanosoma cruzi hybrid type A heme peroxidase (TcAPx-CcP) (2017), Proc. Natl. Acad. Sci. USA, 114, E1326-E1335 .
[Cao 2017] Cao, S.; Du, X.; Li, L.; Liu, Y.; Zhang, L.; Pan, X.; Li, Y.; Li, H.; Lu, H. Overexpression of Populus tomentosa cytosolic ascorbate peroxidase enhances abiotic stress tolerance in tobacco plants (2017), Russ. J. Plant Physiol., 64, 224-234 .
[Liu 2019] Liu, J.X.; Feng, K.; Duan, A.Q.; Li, H.; Yang, Q.Q.; Xu, Z.S.; Xiong, A.S. Isolation, purification and characterization of an ascorbate peroxidase from celery and overexpression of the AgAPX1 gene enhanced ascorbate content and drought tolerance in Arabidopsis (2019), BMC Plant Biol., 19, 488 .
[Onele 2021] Onele, A.; Chasov, A.; Viktorova, L.; Minibayeva, F.; Beckett, R. Characterization and expression analysis of ascorbate peroxidase from the moss Dicranum scoparium during abiotic stresses (2021), Bryologist, 124, 68-84 .
[Guo 2020] Guo, K.; Li, Z.; Tian, H.; Du, X.; Liu, Z.; Huang, H.; Wang, P.; Ye, Z.; Zhang, X.; Tu, L. Cytosolic ascorbate peroxidases plays a critical role in photosynthesis by modulating reactive oxygen species level in stomatal guard cell (2020), Front. Plant Sci., 11, 0000 .
[Kaur 2021] Kaur, S.; Prakash, P.; Bak, D.H.; Hong, S.H.; Cho, C.; Chung, M.S.; Kim, J.H.; Lee, S.; Bai, H.W.; Lee, S.Y.; Chung, B.Y.; Lee, S.S. Regulation of dual activity of ascorbate peroxidase 1 from Arabidopsis thaliana by conformational changes and posttranslational modifications (2021), Front. Plant Sci., 12, 678111 .
[Hitomi 2020] Hitomi, S.; Kokabu, S.; Matsumoto, K.; Shoji, Y.; Ujihara, I.; Ono, K. Expression of ascorbate peroxidase derived from Cyanidioschyzon merolae in mammalian cells (2020), In Vivo, 34, 2437-2441 .
[Yadav 2019] Yadav, K.S.; Yadav, P.; Sharma, S.; Khare, S.K. Role of Musa paradisiaca ascorbate peroxidase in the transformation of methyl phenyl sulfide to its sulfoxide (2019), Int. J. Biol. Macromol., 122, 962-968 .
[Li 2021] Li, C.; Liu, Y.; Liu, X.; Mai, K.K.K.; Li, J.; Guo, X.; Zhang, C.; Li, H.; Kang, B.H.; Hwang, I.; Lu, H. Chloroplast thylakoid ascorbate peroxidase PtotAPX plays a key role in chloroplast development by decreasing hydrogen peroxide in Populus tomentosa (2021), J. Exp. Bot., 72, 4333-4354 .
[Ma 2019] Ma, W.; Yang, Y. Cloning, expression and purification of an ascorbate peroxidase gene from Rhus chinensis (2019), J. Plant Biochem. Biotechnol., 28, 223-229 .
[Skodova-Sverakova 2020] Skodova-Sverakova, I.; Zahonova, K.; Buckova, B.; Fuessy, Z.; Yurchenko, V.; Lukes, J. Catalase and ascorbate peroxidase in Euglenozoan protists (2020), Pathogens, 9, 317 .
[Kameoka 2021] Kameoka, T.; Okayasu, T.; Kikuraku, K.; Ogawa, T.; Sawa, Y.; Yamamoto, H.; Ishikawa, T.; Maruta, T. Cooperation of chloroplast ascorbate peroxidases and proton gradient regulation 5 is critical for protecting Arabidopsis plants from photo-oxidative stress (2021), Plant J., 107, 876-892 .
[Chen 2021] Chen, C.; Galon, Y.; Rahmati Ishka, M.; Malihi, S.; Shimanovsky, V.; Twito, S.; Rath, A.; Vatamaniuk, O.K.; Miller, G. Ascrobate peroxidase6 delays the onset of age-dependent leaf senescence (2021), Plant Physiol., 185, 441-456 .
[Li 2020] Li, H.; Liu, J.X.; Wang, Y.; Zhuang, J. The ascorbate peroxidase 1 regulates ascorbic acid metabolism in fresh-cut leaves of tea plant during postharvest storage under light/dark conditions (2020), Plant Sci., 296, 110500 .
[Ma 2021] Ma, Y.; Ren, X.; Liang, C. Exogenous Ca2+ enhances antioxidant defense in rice to simulated acid rain by regulating ascorbate peroxidase and glutathione reductase (2021), Planta, 254, 41 .
[Wu 2019] Wu, B.; Wang, B. Comparative analysis of ascorbate peroxidases (APXs) from selected plants with a special focus on Oryza sativa employing public databases (2019), PLoS ONE, 14, e0226543 .
[Kuo 2020] Kuo, E.Y.; Cai, M.S.; Lee, T.M. Ascorbate peroxidase 4 plays a role in the tolerance of Chlamydomonas reinhardtii to photo-oxidative stress (2020), Sci. Rep., 10, 13287 .